MNXR113992: L-tyrosine,[reduced NADPH-hemoprotein reductase]:oxygen oxidoreductase (N-hydroxylating)

Reaction: CO2 + (E)-4-hydroxyphenylacetaldehyde oxime + 2 [Oxidized NADPH---hemoprotein reductase] + 3 H2O = 2 [Reduced NADPH---hemoprotein reductase] + 2 O2 + L-tyrosine
Not balanced or not checked.
EC numbers: 1.14.14.36 (tyrosine N-monooxygenase)

The same reaction in each source database:
- KEGG R10671 (L-tyrosine,[reduced NADPH-hemoprotein reductase]:oxygen oxidoreductase (N-hydroxylating)): L-Tyrosine + 2 Oxygen + 2 [Reduced NADPH---hemoprotein reductase] <=> (E)-4-Hydroxyphenylacetaldehyde oxime + 2 [Oxidized NADPH---hemoprotein reductase] + 3 H2O + CO2
